MNXR159610: Delta-12 desaturase (16:2(9Z,12Z)/16:3(6Z,9Z,12Z))(MGDG sn-1)

Reaction: 1,2-Diacyl-3-O-galactosyl-sn-glycerol(16:1(9Z)/16:3(6Z,9Z,12Z)) (MNXM1093368) + 2 a reduced ferredoxin [iron-sulfur] cluster (MNXM169) + O2 (MNXM735438) = 1,2-Diacyl-3-O-galactosyl-sn-glycerol(16:2(9Z,12Z)/16:3(6Z,9Z,12Z)) (MNXM1093370) + 2 an oxidized ferredoxin [iron-sulfur] cluster (MNXM178) + 2 H2O (WATER)
Not balanced or not checked.
Compounds:
- 1,2-Diacyl-3-O-galactosyl-sn-glycerol(16:1(9Z)/16:3(6Z,9Z,12Z)) (MNXM1093368; biggM:mgdg1619Z163n4)
- a reduced ferredoxin [iron-sulfur] cluster (MNXM169; metacycM:Reduced-ferredoxins), Fe2S2*8, charge 1, SMILES [*][*][Fe+2]1([*][*])[S-2][Fe+3]([*][*])([*][*])[S-2]1
- O2 (MNXM735438; chebi:15379), O2, charge 0, SMILES O=O
- 1,2-Diacyl-3-O-galactosyl-sn-glycerol(16:2(9Z,12Z)/16:3(6Z,9Z,12Z)) (MNXM1093370; biggM:mgdg162n4163n4)
- an oxidized ferredoxin [iron-sulfur] cluster (MNXM178; metacycM:Oxidized-ferredoxins), Fe2S2*8, charge 2, SMILES [*][*][Fe+3]1([*][*])[S-2][Fe+3]([*][*])([*][*])[S-2]1
- H2O (WATER; mnx:WATER), H2O, charge 0, SMILES [H]O[H]

The same reaction in each source database:
- BiGG MGDGD12DS_HDDE_HDTE_sn1_h (Delta-12 desaturase (16:2(9Z,12Z)/16:3(6Z,9Z,12Z))(MGDG sn-1)): 2 Oxidized ferredoxin + 2 H2O H2O + 1,2-Diacyl-3-O-galactosyl-sn-glycerol(16:2(9Z,12Z)/16:3(6Z,9Z,12Z)) = 2 Reduced ferredoxin + 2 H+ + O2 O2 + 1,2-Diacyl-3-O-galactosyl-sn-glycerol(16:1(9Z)/16:3(6Z,9Z,12Z))
